Carnitine (cpd00266) in ModelSEED biochemistry

formula C7H15NO3, charge 0, mass 161.0; SMILES C[N+](C)(C)C[C@H](O)CC(=O)[O-]; InChIKey PHIQHXFUZVPYII-ZCFIWIBFSA-N

Synonyms: (-)-Carnitine; (-)-L-Carnitine; (3R)-3-hydroxy-4-(trimethylammino)butanoate; (3R)-3-hydroxy-4-(trimethylammonio)butanoate; (R)-carnitine; (R)-Carnitine; (S)-carnitine; 3-Carboxy-2-hydroxy-N,N,N-trimethyl-1-propanaminium hydroxide, inner salt

KEGG C00318; MetaCyc CARNITINE; ChEBI 16347; BiGG crn

Formed in:
- H2O + L-Carnitinamide <=> NH3 + Carnitine (rxn01408, EC 3.5.1.73)
- O2 + 2-Oxoglutarate + gamma-butyrobetaine => CO2 + Succinate + Carnitine (rxn01727, EC 1.14.11.1)
- H2O [inside] + ATP [inside] + Carnitine [outside] => ADP [inside] + Phosphate [inside] + H+ [inside] + Carnitine [inside] (rxn05180)
- H2O + O-Acylcarnitine <=> Carboxylic acid + Carnitine (rxn06062, EC 3.1.1.28)
- 3-Dehydroxycarnitine <=> Carnitine (rxn06162, EC 1.14.11.1)
- crotonobetaine + Carnitinyl-CoA => Carnitine + crotonobetainyl-CoA (rxn08257)
- H+ [outside] + Carnitine [outside] <=> H+ [inside] + Carnitine [inside] (rxn08262)
- Carnitine [outside] + gamma-butyrobetaine [inside] <=> Carnitine [inside] + gamma-butyrobetaine [outside] (rxn08263)
- Carnitine [outside] + D-Carnitine [inside] <=> Carnitine [inside] + D-Carnitine [outside] (rxn08264)
- Carnitine [inside] <=> Carnitine [outside] (rxn08265)
- Carnitine [outside] + O-Acetylcarnitine [inside] <=> Carnitine [inside] + O-Acetylcarnitine [outside] (rxn09774)
- H+ [outside] + Carnitine [third compartment] <=> H+ [inside] + Carnitine [inside] (rxn12364)
- H2O + O-Acyl-L-Carnitines <=> Carnitine + Fatty-Acids (rxn19055, EC 3.1.1.28)
- D-Carnitine <=> Carnitine (rxn19262, EC 5.-.-.-, 5.1.2.M1)
- Carnitine [outside] + O-Acyl-L-Carnitines [inside] <=> Carnitine [inside] + O-Acyl-L-Carnitines [outside] (rxn27347)
- H2O + O-Acylcarnitine <=> Carnitine + Fatty acid (rxn39314)
- H2O + O-Long-Chain-Acyl-L-Carnitines <=> H+ + Carnitine + Long-Chain-Fatty-Acids (rxn41980, EC 3.1.1.28)
- NADH + H+ => NAD + Carnitine (rxn42758, EC 1.1.1.108)
- H2O + O-Medium-Chain-Acyl-L-Carnitines <=> H+ + Carnitine + Medium-chain-fatty-acids (rxn44040)
- CoA => Acetyl-CoA + Carnitine (rxn46835)
- Carnitine [outside] + O-propanoyl-L-carnitine [inside] <=> Carnitine [inside] + O-propanoyl-L-carnitine [outside] (rxn52855)
- Carnitine [outside] + L-Palmitoylcarnitine [inside] <=> Carnitine [inside] + L-Palmitoylcarnitine [outside] (rxn52856)
- Carnitine [outside] + L-Octanoylcarnitine [inside] <=> Carnitine [inside] + L-Octanoylcarnitine [outside] (rxn52857)
- Carnitine [outside] + O-Acylcarnitine [inside] <=> Carnitine [inside] + O-Acylcarnitine [outside] (rxn52858)
- H2O + Carnitinyl-CoA => CoA + H+ + Carnitine (rxn57729)
- Carnitine [inside] + O-Long-Chain-Acyl-L-Carnitines [outside] <=> Carnitine [outside] + O-Long-Chain-Acyl-L-Carnitines [inside] (rxn58565)
Consumed in:
- Palmitoyl-CoA + Carnitine <=> CoA + L-Palmitoylcarnitine (rxn01409, EC 2.3.1.21)
- Carnitine <=> H2O + 4-(Trimethylammonio)but-2-enoate (rxn01410, EC 4.2.1.89)
- NAD + Carnitine <=> NADH + H+ + 3-Dehydrocarnitine (rxn01725, EC 1.1.1.108)
- Acetyl-CoA + Carnitine <=> CoA + O-Acetylcarnitine (rxn01726, EC 2.3.1.7)
- H+ + Carnitine => CO2 + 2-Methylcholine (rxn01728, EC 4.1.1.42)
- Carnitine + Octanoyl-CoA <=> CoA + L-Octanoylcarnitine (rxn02681, EC 2.3.1.137)
- Carnitine + gamma-butyrobetainyl-CoA <=> gamma-butyrobetaine + Carnitinyl-CoA (rxn08254, EC 2.8.3.-, 2.8.3.21)
- ATP + CoA + Carnitine <=> ADP + Phosphate + Carnitinyl-CoA (rxn08255)
- ATP + CoA + Carnitine <=> PPi + AMP + Carnitinyl-CoA (rxn20027, EC 6.2.1.-, 6.2.1.48)
- Carnitine + Fatty-Acyl-CoA <=> CoA + O-Acyl-L-Carnitines (rxn25935, EC 2.3.1.21)
- Carnitine + CPLX0-7666 <=> CPLX0-8062 (rxn28757)
- NADPH + O2 + H+ + Carnitine => H2O + NADP + (CH3)3N + D,L-malic semialdehyde (rxn37257)
- NADH + O2 + H+ + Carnitine => H2O + NAD + (CH3)3N + D,L-malic semialdehyde (rxn37258)
- Carnitine + crotonobetainyl-CoA <=> 4-(Trimethylammonio)but-2-enoate + Carnitinyl-CoA (rxn40390, EC 2.8.3.21)
- Carnitine + Lauroyl-CoA <=> CoA + O-dodecanoyl-L-carnitine (rxn40543, EC 2.3.1.21)
- Carnitine + Long-Chain-Acyl-CoAs <=> CoA + O-Long-Chain-Acyl-L-Carnitines (rxn42522)
- O2 + H+ + Carnitine + NADH-P-OR-NOP <=> H2O + (CH3)3N + NAD-P-OR-NOP + (3R)-3-hydroxy-4-oxobutanoate (rxn43376)
- Carnitine + Myristoyl-CoA <=> CoA + O-myristoyl-L-carnitine (rxn43392)
- Carnitine + Hexanoyl-CoA <=> CoA + O-hexanoyl-L-carnitine (rxn44056, EC 2.3.1.137)
- Carnitine + Octanoyl-CoA => CoA (rxn45202)
- Carnitine + Decanoyl-CoA <=> CoA + O-Decanoyl-L-carnitine (rxn45217)
- Butyryl-CoA + Carnitine <=> CoA + O-butanoyl-L-carnitine (rxn45929, EC 2.3.1.7)
- Carnitine + strcoa <=> CoA + O-octadecanoyl-L-carnitine (rxn47088)
- Propionyl-CoA + Carnitine <=> CoA + O-propanoyl-L-carnitine (rxn47686)
- Carnitine + 16-carboxy-hexadecanoyl-CoA <=> CoA + O-hexadecanedioyl-L-carnitine (rxn51139)
- Carnitine + Icosanoyl-CoA <=> CoA + O-eicosanoyl-(R)-carnitine (rxn51976)
- Carnitine + (9Z)-tetradecenoyl-CoA <=> CoA + O-(9Z)-tetradecenoyl-(R)-carnitine (rxn51977)
- Carnitine + (5Z)-tetradec-5-enoyl-CoA <=> CoA + O-(5Z)-tetradecenoyl-(R)-carnitine (rxn51978)
- Carnitine + Oleoyl-CoA <=> CoA + (9Z)-octadec-9-enoylcarnitine (rxn51979)
- Carnitine + 4,8-dimethylnonanoyl-CoA <=> CoA + O-4,8-dimethylnonanoyl-(R)-carnitine (rxn51980)
- Carnitine + Isovaleryl-CoA <=> CoA + O-3-methylbutanoyl-(R)-carnitine (rxn51997)
- Carnitine + Isobutyryl-CoA <=> CoA + O-isobutanoyl-(R)-carnitine (rxn51998)
- Carnitine + 2-Methylbutyryl-CoA <=> CoA + O-2-methylbutanoyl-(R)-carnitine (rxn51999)
- Carnitine + Acetoacetyl-CoA <=> CoA + O-3-oxobutanoyl-(R)-carnitine (rxn52000)
- Carnitine + 3-Hydroxybutanoyl-CoA <=> CoA + O-3-hydroxybutanoyl-(R)-carnitine (rxn52001)
- Carnitine + 2,6-dimethylheptanoyl-CoA <=> CoA + O-2,6-dimethylheptanoyl-(R)-carnitine (rxn52002)
- Carnitine + Crotonyl-CoA <=> CoA + O-(2E)-butenoyl-(R)-carnitine (rxn52012)
- Carnitine + an acyl-CoA <=> CoA + O-Acylcarnitine (rxn52015)
- Carnitine + (5E)-tetradecenoyl-CoA <=> CoA + (5E)-tetradecenoyl-(R)-carnitine (rxn52842)
- NADPH + O2 + H+ + Carnitine => H2O + NADP + (CH3)3N + (3R)-3-hydroxy-4-oxobutanoate (rxn53880)
- NADH + O2 + H+ + Carnitine => H2O + NAD + (CH3)3N + (3R)-3-hydroxy-4-oxobutanoate (rxn53886)
- H+ + Carnitine + Co(I)-[quaternary-amine-specific corrinoid protein] <=> (3R)-4-(dimethylamino)-3-hydroxybutanoate + methyl-Co(III)-[quaternary-amine-specific corrinoid protein] (rxn56703)
- Carnitine + Arachidonyl-CoA <=> CoA + O-arachidonyl-L-carnitine (rxn57384)
- H+ + Carnitine + a [Co(I) quaternary-amine-specific corrinoid protein] <=> (3R)-4-(dimethylamino)-3-hydroxybutanoate + a [methyl-Co(III) quaternary-amine-specific corrinoid protein] (rxn58047)
- Carnitine + glycolyl-CoA <=> CoA + O-glycolyl-L-carnitine (rxn60266)